Pathway figure: Gene–gene network category and pharmacological category
Paper: ccmGDB: a database for cancer cell metabolism genes. Pora Kim, et al. Nucleic Acids Res. 2016 Jan 4;44(Database issue):D959-D968. PMC4702820, Figure 4
Candidate Homo sapiens genes, from OCR of the figure and alias matching: IDS, SCP2, SGPP2, LGALS12, TMEM135, PECR, PCCA, THRSP, AN

Caption: Gene–gene network category and pharmacological category. (A) Co-expressed protein interaction network using the top 20 co-expressed genes for IDH1. By gene set enrichment analysis (GSEA) of the 20 genes with the cancer/tissue type-specific information in this category, user can infer differentially activated pathways. The target gene is colored in red and other cmGenes in orange. (B) Enriched KEGG pathway information using all interacting genes from PathwayCommons. (C) Pharmacological information for SLC2A1. Gene-centric network, drug-centric networks and detailed information for each drug including the two-dimensional structure information are provided.
